Pathway figure: Intracellular processing of remdesivir (GS-5734)
Paper: Remdesivir: From Ebola to COVID-19. M. Gabriella Santoro, et al. Biochem Biophys Res Commun. 2020 Nov 19 ;538:145-150. PMC7836944, F2

Caption: Intracellular processing of remdesivir (GS-5734). Upon diffusion into the cell, remdesivir (GS-5734), the aryloxy phosphoramidate (purple) prodrug of GS-441524 monophosphate, is metabolized into the nucleoside monophosphate form, via a sequence of steps leading to the synthesis of the intermediate alanine metabolite GS-704277, which is further hydrolyzed by phosphoramidase-type enzymes to liberate the nucleoside monophosphate (modified from Eastman et al. []). The nucleoside monophosphate undergoes further phosphorylation events via the endogenous phosphorylation pathway, generating the active nucleoside triphosphate analogue form that can then be misintegrated into viral RNA by the viral RNA-dependent RNA polymerase (RdRp), inducing delayed chain termination (for more details see Eastman et al. []). Nsp8 is shown in yellow and nsp7 in magenta.
